Signaling pathways involved in NCAM-induced neurite outgrowth
Neural Cell Adhesion Molecule-Stimulated Neurite Outgrowth Depends on Activation of Protein Kinase C and the Ras–Mitogen-Activated Protein Kinase Pathway. Kateryna Kolkova, et al. J Neurosci. 2000 Mar 15;20(6):2238-2246. PMC6772508, F6

A model of signaling pathways involved in NCAM-induced neurite outgrowth. Inhibitors are shown inred, and activators are shown ingreen.

Possible Homo sapiens genes, matched automatically to the figure's text: PRKCG, PRKCH, PRKCD, PRKCE, PLCG2, PLCD4, PRKCI, PRKCQ, PRKCZ, PLCD3, PLCB1, PLCE1, PLCB2, PRKCA, PRKCB, PLCD1, PLCG1, MAPK3, MAPK1, FGFR1, FGFR3, FGFR2, FGFR4, FGFRL1, NCAM1, PAF1, PLCB3, PLCB4, PLCZ1, PRKD3
